EC 1.1.1.24: quinate/shikimate dehydrogenase (NAD(+))

Reaction catalysed:
- L-quinate + NAD(+) = 3-dehydroquinate + NADH + H(+)
Other names: quinate 5-dehydrogenase; quinate dehydrogenase; quinic dehydrogenase
Comments:
- The enzyme, found mostly in bacteria (mostly, but not exclusively in Gram-positive bacteria), fungi, and plants, participates in the degradation of quinate and shikimate with a strong preference for NAD(+) as a cofactor.
- While the enzyme can act on both quinate and shikimate, activity is higher with the former. cf. EC 1.1.1.25, EC 1.1.1.282, and EC 1.1.5.8.
Class: Oxidoreductases (EC 1.-.-.-) > Acting on the CH-OH group of donors (EC 1.1.-.-) > With NAD(+) or NADP(+) as acceptor (EC 1.1.1.-)
Rhea reactions: L-quinate + NAD(+) = 3-dehydroquinate + NADH + H(+) (RHEA:22364)
Pathways recorded on its proteins:
- Aromatic compound metabolism; 3,4-dihydroxybenzoate biosynthesis; 3-dehydroquinate from D-quinate (NAD(+) route) (5)
- Metabolic intermediate biosynthesis; chorismate biosynthesis; chorismate from D-erythrose 4-phosphate and phosphoenolpyruvate (3)

Swiss-Prot proteins (5 in 5 organisms):
- Aspergillus nidulans (strain FGSC A4 / ATCC 38163 / CBS 112.46 / NRRL 194 / M139) (Emericella nidulans): qutB (P25415)
- Corynebacterium efficiens (strain DSM 44549 / YS-314 / AJ 12310 / JCM 11189 / NBRC 100395): aroE (Q8FSF0)
- Corynebacterium glutamicum (strain ATCC 13032 / DSM 20300 / JCM 1318 / BCRC 11384 / CCUG 27702 / LMG 3730 / NBRC 12168 / NCIMB 10025 / NRRL B-2784 / 534): aroE (Q9X5C9)
- Corynebacterium glutamicum (strain R): aroE (A4QB65)
- Neurospora crassa (strain ATCC 24698 / 74-OR23-1A / CBS 708.71 / DSM 1257 / FGSC 987): qa-3 (P11635)
